Enzyme: CDK5
Organism: Homo sapiens
Modification: phosphorylation
Protein name: Cyclin-dependent kinase 5

Substrates and sites (the sources may list a subunit or partner of the modifying enzyme):
ADD1: Thr724 [PhosphoSite, SIGNOR; PMID 31548578]
ADD2: Ser604 [HPRD, PhosphoSite]; Ser617 [HPRD, PhosphoSite]; Ser701 [HPRD, PhosphoSite]
AGAP2: Ser249 [PhosphoSite]; Ser279 [PhosphoSite, SIGNOR; PMID 18487454]; Ser585 [PhosphoSite]; Ser615 [PhosphoSite]
ALDH1A1: Ser75 [REACH, SIGNOR, Sparser; PMID 29948941]; Ser274 [REACH, SIGNOR, Sparser; PMID 29948941]
AMFR: Ser516 [PhosphoSite, REACH, SIGNOR, Sparser; PMID 28528366]
AMPH: Ser272 [HPRD, KEA, PhosphoSite, REACH, SIGNOR, phosphoELM; PMID 11113134, 14623869]; Ser276 [HPRD, KEA, PhosphoSite, REACH, SIGNOR, Sparser, phosphoELM; PMID 11113134, 19584925]; Ser285 [HPRD, KEA, PhosphoSite, REACH, SIGNOR, Sparser, phosphoELM; PMID 11113134, 19584925]
APEX1: Thr233 [PhosphoSite, REACH, RLIMS-P, SIGNOR, Sparser; PMID 20473298, 21600237, 21727086, 22749145, 26942017, 27655688, 32679368]
APP: Thr668 [KEA, PhosphoSite; PMID 10936190, 15178331, 8764598]; Thr724 [HPRD, KEA; PMID 10936190, 15178331, 8764598]; Thr743 [HPRD, KEA, PhosphoSite, REACH, RLIMS-P, SIGNOR, Sparser, dbPTM, phosphoELM; PMID 10936190, 15178331, 8764598, 12860412, 15917097, 15936948, 19090995, 19455415, 22112898, 22958823, 24610780, 27012953, 27713242, 28008944, 30881282, 32121304, 34814918, 11877420, 8131745]
AR: Ser83 [HPRD, PhosphoSite, REACH, SIGNOR, Sparser, phosphoELM; PMID 21799006, 24424504, 27917404, 30367578, 31395805, 31910742]; Ser310 [PhosphoSite, REACH, RLIMS-P, Sparser; PMID 25691442, 25851605]
ATM: Ser794 [PhosphoSite, REACH, SIGNOR, Sparser; PMID 19151707, 21600237, 27470939]
AXIN1: Thr481 [PhosphoSite]
BACE1: Thr252 [PhosphoSite, REACH, RLIMS-P, SIGNOR, Sparser; PMID 26317805, 27044452, 31892243]
BAG3: Ser291 [SIGNOR; PMID 31955914]
BIN1: Thr348 [PhosphoSite]
CABLES1: Ser313 [SIGNOR; PMID 11733001]
CACNA1C: Ser783 [KEA; PMID 16155576]
CAMKK2: Ser129 [SIGNOR; PMID 22778263]; Ser133 [SIGNOR; PMID 22778263]; Ser137 [SIGNOR; PMID 22778263]
CASK: Ser51 [KEA, REACH, Sparser; PMID 18054859, 18606847, 33318489]; Ser395 [KEA, REACH, Sparser; PMID 18054859, 18606847, 33318489]
CCDC88A: Ser1675 [PhosphoSite]
CDK16: Ser95 [HPRD, KEA, REACH, Sparser; PMID 12084709, 18691976, 21335063]; Ser101 [HPRD; PMID 12084709, 18691976]; Ser169 [HPRD, PhosphoSite, phosphoELM]
CDK5: Tyr15 [KEA; PMID 10896159, 12372285, 14757045, 9038181]; Ser47 [PhosphoSite]
CDK5R1: Ser8 [PhosphoSite, RLIMS-P, SIGNOR, dbPTM, phosphoELM; PMID 18326489, 28077789, 17121855]; Thr138 [PhosphoSite, RLIMS-P, SIGNOR, dbPTM, phosphoELM; PMID 18326489, 25076872, 17121855]
CDK5R2: Ser8 [PhosphoSite, RLIMS-P; PMID 28077789]; Thr84 [PhosphoSite]; Ser173 [PhosphoSite, RLIMS-P; PMID 28077789]
CDKN1B: Ser10 [REACH, RLIMS-P, SIGNOR, Sparser; PMID 20519948, 20810788, 23294285, 25205104, 25452716, 26146988, 32086342]; Thr187 [REACH, RLIMS-P, SIGNOR, Sparser; PMID 20810788, 26146988, 27283769]
CLASP2: Ser541 [PhosphoSite]
CLIC4: Ser108 [SIGNOR, Sparser; PMID 30237421]
CLOCK: Thr451 [PhosphoSite, REACH, SIGNOR, Sparser; PMID 24235147, 34814918]; Thr461 [PhosphoSite, REACH, RLIMS-P, SIGNOR, Sparser; PMID 24235147, 34814918]
CORO1A: Thr424 [SIGNOR; PMID 26823173]
CRMP1: Thr509 [PhosphoSite, REACH, SIGNOR, Sparser; PMID 16611631, 18003833, 28502042, 32655376]; Ser522 [PhosphoSite, REACH, SIGNOR, Sparser; PMID 18003833, 22279220, 27392015, 28502042, 32655376]; Thr623 [HPRD, PhosphoSite]; Ser636 [HPRD, PhosphoSite]
CSNK2A1: Thr344 [HPRD, PhosphoSite, phosphoELM]; Thr360 [HPRD, PhosphoSite, phosphoELM]; Ser362 [HPRD, PhosphoSite, phosphoELM]; Ser370 [HPRD, PhosphoSite, phosphoELM]
CSNK2B: Ser209 [HPRD, PhosphoSite, phosphoELM]
CTNNB1: Ser191 [HPRD, PhosphoSite, REACH, RLIMS-P, SIGNOR, Sparser, dbPTM; PMID 26509276, 17009320]; Ser246 [PhosphoSite, REACH, RLIMS-P, SIGNOR, Sparser, dbPTM; PMID 26509276, 17009320]
DAB1: Ser491 [HPRD, KEA, PhosphoSite, phosphoELM; PMID 12077184]; Ser515 [HPRD, KEA, phosphoELM; PMID 12077184]; Ser524 [HPRD, REACH, Sparser; PMID 12077184, 17629745, 18076569, 23506116]
DBN1: Ser142 [PhosphoSite, REACH, RLIMS-P, SIGNOR, Sparser; PMID 23979715, 24637538, 25945928, 30467237]; Ser144 [HPRD, PhosphoSite, phosphoELM]; Ser342 [PhosphoSite]
DCX: Ser28 [HPRD, KEA, PhosphoSite, SIGNOR, Sparser; PMID 14741103, 33405953]; Ser287 [HPRD, KEA, SIGNOR; PMID 14741103]; Thr289 [HPRD, KEA, SIGNOR; PMID 14741103, 15099191]; Ser297 [HPRD, KEA, REACH, RLIMS-P, SIGNOR, Sparser; PMID 14741103, 15099191, 15632197, 17482550, 20090853, 20688183, 24658276, 25964735, 28701917, 28980356, 33396266, 33405953]; Ser306 [HPRD, KEA, SIGNOR; PMID 14741103, 15345747]; Thr321 [KEA; PMID 14741103]; Thr326 [HPRD, KEA, SIGNOR; PMID 14741103]; Ser327 [KEA; PMID 14741103]; Thr331 [KEA; PMID 14741103]; Ser332 [HPRD, KEA, REACH, SIGNOR; PMID 14741103, 20715151]; Ser334 [KEA; PMID 14741103]; Thr336 [HPRD, KEA, SIGNOR; PMID 14741103]; Ser339 [HPRD, KEA, SIGNOR, Sparser; PMID 14741103, 33405953]
DDHD1: Ser11 [PhosphoSite]; Ser727 [PhosphoSite]
DLC1: Ser859 [PhosphoSite]; Ser946 [PhosphoSite]
DLG4: Thr19 [REACH, SIGNOR; PMID 28502042]; Ser25 [REACH, SIGNOR; PMID 28502042]; Ser35 [REACH, SIGNOR; PMID 28502042]
DLGAP1: Ser77 [REACH, SIGNOR; PMID 21829588, 28502042]
DNM1: Ser774 [HPRD, KEA, REACH, SIGNOR; PMID 12855954, 18088087, 19651622, 15302935, 27725702]; Ser778 [HPRD, KEA, REACH, SIGNOR, Sparser; PMID 12855954, 18088087, 19651622, 15302935, 32589750, 33893293]; Thr780 [PhosphoSite, Sparser; PMID 21765832]
DNM1L: Ser616 [PhosphoSite, REACH, RLIMS-P, SIGNOR, Sparser; PMID 24167410, 24413616, 25012575, 25730670, 28548464, 29022905, 29348461, 30035173, 31308800, 32714603, 32883957, 33087694, 33804169, 34814918]
DNMT1: Ser154 [PhosphoSite, REACH, SIGNOR; PMID 21565170]
DPYSL2: Ser522 [PhosphoSite, REACH, RLIMS-P, SIGNOR, Sparser; PMID 15483118, 15652488, 15676027, 16611631, 17902168, 18220421, 19541473, 20961402, 21822644, 21943307, 22279220, 22826151, 23044265, 23308041, 23776568, 25040932, 25104922, 25628530, 26555036, 26819770, 27149854, 27392015, 27609071, 28077789, 28445771, 28648892, 28660485, 28674493, 29758318, 29847471, 30565051, 30915713, 31080913, 31246731, 31771416, 32019603, 32571373, 32655376, 32773603, 32804096, 33478555]
DPYSL3: Thr509 [SIGNOR; PMID 16611631]; Thr514 [SIGNOR; PMID 16611631]; Ser518 [SIGNOR; PMID 16611631]; Ser522 [PhosphoSite, REACH, Sparser; PMID 16611631, 32655376, 33893293]; Ser636 [HPRD, PhosphoSite, phosphoELM]
DRD2: Ser321 [PhosphoSite, REACH, RLIMS-P, SIGNOR; PMID 24391960]
EFHD2: Ser74 [PhosphoSite, REACH, Sparser; PMID 24917152, 29695643]
ELAVL1: Ser202 [PhosphoSite, REACH, RLIMS-P, Sparser; PMID 22829587, 26821046]
EPRS1: Ser886 [HPRD, PhosphoSite, REACH, SIGNOR, dbPTM, phosphoELM; PMID 19647514, 21220307, 29152905, 17287340, 17924679, 18220336, 18669648, 18691976, 19369195, 19413330, 19690332]; Ser999 [PhosphoSite, REACH; PMID 30612880]
ERBB3: Thr873 [HPRD, KEA, SIGNOR; PMID 12824184]; Ser1123 [HPRD, KEA, SIGNOR; PMID 12824184]
ERBB4: Thr1152 [REACH, SIGNOR, Sparser; PMID 24142862]
ESR1: Ser104 [HPRD, PhosphoSite, phosphoELM]; Ser106 [HPRD, PhosphoSite, phosphoELM]
EZR: Thr235 [HPRD, KEA, REACH, RLIMS-P, SIGNOR, Sparser; PMID 12769842, 16510591, 20308985, 28702704]
FOXO1: Ser249 [PhosphoSite, Sparser; PMID 25673854]
FZR1: Ser40 [HPRD, PhosphoSite, phosphoELM]; Thr121 [PhosphoSite]; Ser151 [HPRD, PhosphoSite, phosphoELM]; Ser163 [HPRD, PhosphoSite, phosphoELM]
GNAQ: Ser53 [PhosphoSite]
GRIN2A: Ser1232 [HPRD, KEA, REACH, SIGNOR, Sparser, phosphoELM; PMID 11675505, 20685978, 22836916, 22870316, 27443506, 28045138, 31235685, 34814918]
GRIN2B: Ser1116 [REACH, RLIMS-P, SIGNOR, Sparser; PMID 24607229, 27443506]
HDAC5: Ser279 [PhosphoSite]
HIF1A: Ser687 [PhosphoSite, REACH, SIGNOR, Sparser; PMID 27027353]
HTR1A: Thr314 [PhosphoSite, SIGNOR; PMID 30712943]
HTR6: Ser350 [PhosphoSite, SIGNOR; PMID 32047117]
HTRA2: Ser400 [PhosphoSite, REACH, SIGNOR, Sparser; PMID 21701498, 22675361]
HTT: Ser432 [PhosphoSite]; Ser1179 [HPRD, PhosphoSite, SIGNOR, dbPTM; PMID 17611284, 18691976]; Ser1199 [HPRD, PhosphoSite, SIGNOR, dbPTM; PMID 17611284, 18691976, 19413330]
KCNAB2: Ser31 [PhosphoSite]
KCNQ2: Ser427 [PhosphoSite]; Ser446 [PhosphoSite]
KDR: Ser229 [PhosphoSite, RLIMS-P; PMID 27438154]
KIF11: Thr926 [HPRD, PhosphoSite, phosphoELM]
KIF13B: Thr506 [REACH, RLIMS-P, SIGNOR, Sparser; PMID 23077056, 25257900, 27512725, 28918744]
LMNA: Thr19 [HPRD, PhosphoSite, phosphoELM]; Ser22 [HPRD, PhosphoSite, Sparser, phosphoELM; PMID 21389115, 23870088, 33030403]; Ser392 [PhosphoSite, Sparser; PMID 21389115, 23870088, 33030403]
LMNB1: Ser23 [HPRD, PhosphoSite, Sparser, phosphoELM; PMID 33030403]; Ser393 [HPRD, PhosphoSite, Sparser, phosphoELM; PMID 33030403]
LMTK2: Ser1450 [PhosphoSite, REACH, SIGNOR; PMID 22220831, 28580371, 32714146]
LRRK2: Ser1627 [PhosphoSite, REACH, Sparser; PMID 26930193]
MAP2K1: Thr286 [HPRD, KEA, PhosphoSite, SIGNOR, phosphoELM; PMID 11684694, 18691976, 15665076, 8157000]; Thr292 [PhosphoSite]
MAPK10: Thr93 [HPRD, KEA; PMID 11823425]; Thr131 [HPRD, KEA, REACH, RLIMS-P, SIGNOR; PMID 11823425]
MAPK7: Thr733 [REACH, RLIMS-P, SIGNOR, Sparser; PMID 27735944]
MAPT: Ser144 [HPRD, KEA; PMID 12226093, 12387894, 1330687, 19413330, 19415658, 7566346, 9199504, 9565682, 9771888, 9832145, 15302935]; Thr147 [HPRD, KEA; PMID 11181841, 12226093, 12387894, 12435421, 19413330, 19562805, 9199504, 9546672, 9565682, 9771888, 9832145]; Thr153 [PhosphoSite]; Thr154 [KEA; PMID 11181841, 11311121, 12387894, 2387894, 9353289, 9546672, 9832145]; Ser156 [HPRD, KEA; PMID 11104762, 12387894, 12435421, 9546672, 9832145, 9614189]; Thr159 [KEA; PMID 11181841, 12387894, 2387894, 7566346, 9832145]; Thr173 [HPRD, KEA; PMID 12387894, 17287340, 19651622, 20068231, 7566346, 9199504, 9353289, 9565682, 9735171, 9771888, 9832145]; Ser177 [HPRD, KEA; PMID 12387894, 17287340, 19651622, 20068231, 7566346, 9565682, 9771888, 9832145]; Thr181 [HPRD, KEA, PhosphoSite; PMID 11181841, 18510355, 7566346, 9199504, 9771888, 9832145, 17078951]; Ser199 [HPRD, KEA, PhosphoSite; PMID 12387894, 17078951, 19413330, 7566346, 9565682, 9771888]; Ser202 [HPRD, KEA, PhosphoSite; PMID 12226093, 12387894, 1330687, 19413330, 19415658, 7566346, 9199504, 9565682, 9771888, 9832145, 15302935]; Thr205 [HPRD, KEA, PhosphoSite; PMID 11181841, 12226093, 17078951, 19413330, 19562805, 9199504, 9565682, 9771888, 12387894, 12435421, 9546672, 9832145]; Thr212 [KEA, PhosphoSite; PMID 11181841, 11311121, 12387894, 2387894, 9353289, 9546672, 9832145]; Ser214 [HPRD, KEA, PhosphoSite; PMID 11104762, 12387894, 12435421, 9546672, 9832145, 9614189]; Thr217 [KEA, PhosphoSite; PMID 11181841, 12387894, 2387894, 7566346, 9832145]; Thr231 [HPRD, KEA, PhosphoSite; PMID 12387894, 17078951, 17287340, 19651622, 20068231, 7566346, 9199504, 9353289, 9565682, 9735171, 9771888, 9832145]; Ser235 [HPRD, KEA, PhosphoSite, SIGNOR, Sparser; PMID 12387894, 17287340, 19651622, 20068231, 7566346, 9565682, 9771888, 9832145, 21215781, 27641626]; Ser262 [PhosphoSite]; Thr284 [KEA; PMID 12387894]; Ser307 [KEA; PMID 11181841, 1181841, 12387894, 7566346, 9565682, 9832145]; Ser315 [HPRD, KEA; PMID 11181841, 12387894, 19413330, 19415658, 19651622, 7566346, 9565682, 9771888, 9832145]; Thr315 [KEA; PMID 12387894]; Ser338 [KEA; PMID 11181841, 1181841, 12387894, 7566346, 9565682, 9832145]; Ser346 [HPRD, KEA; PMID 11181841, 12387894, 19413330, 19415658, 19651622, 7566346, 9565682, 9771888, 9832145]; Thr373 [KEA; PMID 12387894]; Ser396 [HPRD, KEA, PhosphoSite, REACH, Sparser; PMID 11181841, 1181841, 12387894, 17078951, 7566346, 9565682, 9832145, 11086171, 22761989, 24367683, 24646911, 33809910]; Ser404 [HPRD, KEA, PhosphoSite; PMID 11181841, 12387894, 19413330, 19415658, 19651622, 7566346, 9565682, 9771888, 9832145]; Ser409 [PhosphoSite]; Ser422 [KEA, PhosphoSite; PMID 12387894, 17078951, 9832145]; Thr470 [HPRD, PhosphoSite]; Thr498 [HPRD, REACH, SIGNOR, Sparser; PMID 11181841, 12387894, 18510355, 21671254, 31698798, 34814918, 7566346, 9199504, 9771888, 9832145]; Ser516 [HPRD, REACH, SIGNOR, Sparser; PMID 11086171, 12071639, 12387894, 17078951, 19413330, 20508838, 24268883, 31698798, 7566346, 9565682, 9771888]; Ser519 [HPRD, KEA, REACH, SIGNOR, Sparser; PMID 12226093, 12387894, 1330687, 19413330, 19415658, 7566346, 9199504, 9565682, 9771888, 9832145, 15302935, 11086171, 12071639, 24268883, 24367683, 26944284, 27641626, 28785087, 31698798]; Thr522 [HPRD, KEA, REACH, SIGNOR, Sparser; PMID 11181841, 12226093, 19413330, 19562805, 9199504, 9565682, 9771888, 12387894, 12435421, 9546672, 9832145, 12071639, 17078951, 21848865, 26944284, 27641626, 31698798]; Thr529 [HPRD, KEA, SIGNOR; PMID 11181841, 11311121, 12387894, 2387894, 9353289, 9546672, 9832145]; Ser531 [HPRD, KEA, SIGNOR; PMID 11104762, 12387894, 12435421, 9546672, 9832145, 9614189]; Thr534 [HPRD, KEA, SIGNOR; PMID 11181841, 12387894, 2387894, 7566346, 9832145]; Ser534 [HPRD, PhosphoSite]; Ser537 [HPRD, PhosphoSite, phosphoELM]; Thr540 [HPRD, PhosphoSite, phosphoELM]; Thr547 [HPRD, PhosphoSite, phosphoELM]; Thr548 [HPRD, KEA, REACH, SIGNOR, Sparser; PMID 12387894, 17287340, 19651622, 20068231, 7566346, 9199504, 9353289, 9565682, 9735171, 9771888, 9832145, 15843619, 16697218, 17045592, 17078951, 21215781, 31065832]; Ser549 [HPRD, PhosphoSite, phosphoELM]; Ser552 [HPRD, KEA, SIGNOR; PMID 12387894, 17287340, 19651622, 20068231, 7566346, 9565682, 9771888, 9832145]; Thr552 [HPRD, PhosphoSite, phosphoELM]; Thr566 [HPRD, PhosphoSite, phosphoELM]; Ser570 [HPRD, PhosphoSite, phosphoELM]; Ser597 [HPRD, PhosphoSite, phosphoELM]; Thr690 [HPRD, KEA; PMID 12387894]; Thr708 [HPRD, PhosphoSite, phosphoELM]; Ser713 [HPRD, KEA, SIGNOR; PMID 11181841, 1181841, 12387894, 7566346, 9565682, 9832145]; Ser721 [HPRD, KEA, REACH, SIGNOR, Sparser; PMID 11181841, 12387894, 19413330, 19415658, 19651622, 7566346, 9565682, 9771888, 9832145, 11086171, 21945393, 22761989, 24367683, 27641626, 31698798]; Ser731 [HPRD, PhosphoSite, phosphoELM]; Ser739 [HPRD, PhosphoSite, REACH, phosphoELM; PMID 11086171, 12387894, 17078951, 9832145]; Ser744 [HPRD, PhosphoSite]; Ser757 [HPRD, PhosphoSite]
MCL1: Thr92 [PhosphoSite, REACH; PMID 28751497]
MEF2A: Ser400 [HPRD, PhosphoNetworks, PhosphoSite, phosphoELM; PMID 12691662]; Ser408 [KEA, PhosphoSite, REACH, SIGNOR, Sparser, dbPTM, phosphoELM; PMID 12586839, 12691662, 22622902, 16371476, 16484498]
MEF2C: Ser396 [dbPTM; PMID 15340086]
MEF2D: Ser444 [PhosphoSite, REACH, RLIMS-P, SIGNOR, Sparser; PMID 16356933, 19812325, 21741404, 22661957, 27199730, 27413575]
MIR9-1HG: Ser60 [phosphoELM]
MYC: Ser62 [PhosphoSite, REACH, RLIMS-P, Sparser; PMID 18408012, 27463676, 30205044, 33396266]
MYOD1: Ser201 [phosphoELM]
NDE1: Thr191 [PhosphoSite]
NDEL1: Ser198 [HPRD, KEA, PhosphoSite, SIGNOR; PMID 12796778, 19413330]; Thr219 [HPRD, KEA, PhosphoSite, REACH, SIGNOR, Sparser, phosphoELM; PMID 12796778, 18669648, 20068231, 17242355, 24785679, 26944284]; Ser231 [HPRD, KEA, PhosphoSite, REACH, SIGNOR, Sparser; PMID 12796778, 18809722, 26944284]; Ser242 [HPRD, KEA, PhosphoSite, SIGNOR; PMID 12796778, 20068231]; Thr245 [HPRD, KEA, PhosphoSite, REACH, phosphoELM; PMID 12796778, 18669648, 20068231, 24785679]
NEFL: Thr21 [PhosphoSite]
NES: Thr315 [HPRD, KEA, PhosphoSite, REACH, RLIMS-P, SIGNOR, Sparser, phosphoELM; PMID 11278541, 12832492, 18669648, 20068231, 21346193, 24556839, 33396266]; Thr1299 [HPRD, KEA, SIGNOR, phosphoELM; PMID 12832492]
NFAT5: Thr135 [PhosphoSite, REACH, RLIMS-P, SIGNOR, dbPTM; PMID 21209322]; Thr153 [HPRD, PhosphoSite]
NFE2L2: Thr395 [PhosphoSite, REACH; PMID 26968531]; Ser433 [PhosphoSite, REACH; PMID 26968531]; Thr439 [PhosphoSite, REACH; PMID 26968531]
NOS3: Ser114 [PhosphoSite, REACH, SIGNOR, Sparser, dbPTM; PMID 20213743, 25177270]
NR3C1: Ser203 [HPRD, PhosphoSite, SIGNOR, phosphoELM; PMID 17440046]; Ser211 [HPRD, PhosphoSite, REACH, SIGNOR, phosphoELM; PMID 17440046, 19406955]; Ser226 [HPRD, PhosphoSite, REACH, Sparser, phosphoELM; PMID 32272677]
NTRK2: Ser479 [KEA; PMID 17341134]
PAK1: Thr212 [HPRD, KEA, PhosphoSite, REACH, SIGNOR, Sparser, phosphoELM; PMID 11604394, 19413330, 19664994, 19664995, 20058876, 12176333, 15542607, 17114649, 12950086, 19036346, 19298660, 21825040, 23537649]
PARP1: Ser782 [PhosphoSite, SIGNOR; PMID 21922195]; Ser785 [PhosphoSite, RLIMS-P, SIGNOR; PMID 21922195]; Ser786 [PhosphoSite, RLIMS-P, SIGNOR; PMID 21922195]
PEBP1: Thr42 [PhosphoSite, REACH, SIGNOR, Sparser; PMID 25104559, 30181452]
PHACTR3: Ser318 [PhosphoSite, SIGNOR; PMID 21487013]
PIK3C3: Thr159 [PhosphoSite, REACH, SIGNOR, Sparser; PMID 20513426, 26108642, 27680387, 28858266, 30662557]; Thr668 [PhosphoSite, REACH, SIGNOR, Sparser; PMID 20513426, 28858266, 30662557]
PIP5K1C: Ser453 [PhosphoSite]; Ser650 [HPRD, KEA, PhosphoSite, SIGNOR, dbPTM; PMID 17290217, 15738269]
PKM: Ser37 [PhosphoSite]
PLD2: Ser134 [PhosphoSite, REACH, SIGNOR, Sparser, phosphoELM; PMID 18625302]
PMAIP1: Ser13 [PhosphoSite, REACH, SIGNOR, Sparser; PMID 21145489, 23395270, 25748272, 33396266]
PPARG: Ser273 [PhosphoSite, REACH, SIGNOR, Sparser; PMID 20651683, 22028710, 22078880, 22244751, 22284354, 22405074, 22584573, 22802908, 22863012, 23102228, 23371897, 24454336, 24692390, 25143786, 25154720, 25409143, 25827822, 26046436, 26183621, 26706782, 27974179, 28128331, 28243251, 28342850, 28540446, 28701880, 28811832, 29160030, 29311579, 29541908, 30012954, 30027469, 30123887, 30745182, 31578185, 31581474, 31910742, 32024237, 32054125, 32683515, 32973516, 33329381, 33716977, 34107382]
PPFIA1: Thr701 [PhosphoSite, REACH; PMID 28760951]
PPP1CA: Thr320 [KEA, PhosphoSite, SIGNOR; PMID 9122166, 12202491, 17202132]; Thr331 [HPRD, PhosphoSite, phosphoELM]
PPP1R1A: Ser6 [KEA, Sparser; PMID 17400554, 25225483]; Ser67 [KEA, PhosphoSite, REACH, RLIMS-P, SIGNOR, Sparser; PMID 14966518, 11278334, 16772299, 20156529, 25225483]
PPP1R1B: Thr39 [HPRD, KEA; PMID 10604473]; Thr75 [HPRD, KEA, PhosphoSite, REACH, RLIMS-P, Reactome, SIGNOR, Sparser, dbPTM, phosphoELM; PMID 10604473, 11013232, 11050161, 12065642, 12237154, 14529709, 14744247, 15464122, 16353915, 16965177, 17194217, 17535922, 18808062, 19465087, 19580849, 20169176, 21704115, 21811441, 21848865, 21904525, 21927600, 21960960, 22777184, 22820052, 24555476, 24560149, 24725413, 25196634, 25820831, 26146906, 26192746, 26465004, 26639316, 26979514, 27037577, 28782235, 28881851, 28904862, 29082320, 29354053, 30140365, 30505273, 31060804, 32456135, 34121997, 34814918]
PPP1R2: Thr73 [HPRD, KEA, PhosphoNetworks, PhosphoSite, SIGNOR, phosphoELM; PMID 11320080, 12761178, 15302935]
PPP1R9B: Ser17 [KEA, REACH, SIGNOR, Sparser; PMID 15728359, 15980451, 28634551, 29786422]
PRKN: Ser131 [PhosphoSite, REACH, SIGNOR, Sparser, phosphoELM; PMID 17327227, 19399218, 24486837, 29899409, 33468256]
PRNP: Ser43 [PhosphoSite]
PSEN1: Thr354 [HPRD, KEA, PhosphoNetworks, PhosphoSite, REACH, SIGNOR, Sparser, phosphoELM; PMID 12056836, 15917097]
PTK2: Ser732 [REACH, RLIMS-P, SIGNOR, Sparser, dbPTM; PMID 12941275, 14712065, 14729173, 18037132, 18042042, 21825040, 23294285, 24091658, 24121667, 28361970, 28842255, 31272499, 31910742, 33396266]; Ser910 [PhosphoSite]
PTPN1: Ser386 [HPRD, PhosphoSite, phosphoELM]
PTPN2: Ser304 [HPRD, KEA, PhosphoSite, phosphoELM; PMID 15030318, 18669648, 18767875, 19413330, 19651622, 20068231]
PXN: Ser85 [HPRD, PhosphoSite, REACH, SIGNOR, Sparser, phosphoELM; PMID 14970194]; Ser244 [PhosphoSite, REACH, RLIMS-P, Sparser, dbPTM; PMID 18042622, 28214467, 28361970]
RAB4A: Ser204 [HPRD, PhosphoSite, phosphoELM]
RAPGEF2: Ser1124 [REACH, RLIMS-P, SIGNOR, Sparser; PMID 25189171, 25628530, 34814918]
RASGRF2: Ser737 [REACH, RLIMS-P, Sparser, dbPTM; PMID 15128856, 20543890]
RB1: Ser249 [HPRD, PhosphoSite, phosphoELM]; Thr252 [HPRD, PhosphoSite, phosphoELM]; Thr373 [HPRD, PhosphoSite, phosphoELM]; Ser795 [HPRD, PhosphoSite]; Ser807 [HPRD, PhosphoSite, phosphoELM]; Ser811 [HPRD, PhosphoSite, SIGNOR, phosphoELM; PMID 15741232]
RBL2: Ser413 [HPRD, PhosphoSite, phosphoELM]; Thr417 [HPRD, PhosphoSite, phosphoELM]; Thr642 [HPRD, PhosphoSite, phosphoELM]; Ser662 [HPRD, PhosphoSite, phosphoELM]; Ser688 [HPRD, PhosphoSite, phosphoELM]; Thr694 [HPRD, PhosphoSite, phosphoELM]; Ser1044 [HPRD, PhosphoSite, phosphoELM]; Ser1068 [HPRD, PhosphoSite, phosphoELM]; Ser1080 [HPRD, PhosphoSite, phosphoELM]; Thr1097 [HPRD, PhosphoSite, phosphoELM]; Ser1112 [HPRD, PhosphoSite, phosphoELM]
RPA2: Ser23 [PhosphoSite]; Ser29 [PhosphoSite]; Ser33 [PhosphoSite]
RPS6KB1: Ser411 [PhosphoSite]; Ser424 [PhosphoSite]; Ser429 [PhosphoSite]
SEPTIN5: Ser17 [PhosphoSite]
SH3GLB1: Thr145 [REACH, dbPTM; PMID 28302665, 21499257]
SIRT2: Ser368 [REACH, RLIMS-P, SIGNOR, Sparser; PMID 18332217, 20680393, 26407304, 29158185, 31105527, 35443760]
SRC: Ser75 [HPRD, KEA, PhosphoNetworks, PhosphoSite, REACH, SIGNOR, Sparser, dbPTM, phosphoELM; PMID 10544291, 18691976, 19415658, 17192257, 12801906, 21442427, 29196663, 30963106, 33798451, 19369195]
STAT3: Ser727 [KEA, PhosphoSite, REACH, RLIMS-P, SIGNOR, Sparser; PMID 12763138, 15096606, 16651438, 16879821, 19156541, 23941877, 25038288, 26198700, 27917404, 28114390, 28640256, 29662014, 31614664, 31910742, 32482054, 32670025, 33098871, 33396266, 34207842, 34814918]
STMN1: Ser38 [HPRD, PhosphoSite, REACH, SIGNOR, Sparser, phosphoELM; PMID 16925597, 20630875, 26708747, 26944284]
STMN3: Ser68 [PhosphoSite, SIGNOR; PMID 22577147]; Ser73 [PhosphoSite, SIGNOR; PMID 22577147]
STXBP1: Thr574 [KEA, RLIMS-P; PMID 9933594, 15489225]
STXBP2: Thr572 [KEA, PhosphoSite, SIGNOR, phosphoELM; PMID 17716669]; Thr583 [PhosphoSite, phosphoELM]
SUDS3: Ser228 [KEA, SIGNOR; PMID 15489224]
SYN1: Ser62 [HPRD, KEA; PMID 8702879]; Ser67 [HPRD, KEA, PhosphoSite; PMID 8702879]; Ser551 [HPRD, KEA, PhosphoSite, REACH, SIGNOR, Sparser, phosphoELM; PMID 8702879, 15822905, 10880969, 26903856, 28502042]; Ser553 [HPRD, KEA, PhosphoSite, SIGNOR, Sparser, phosphoELM; PMID 8702879, 15822905, 10880969, 33242424]
TH: Ser31 [KEA; PMID 15447670, 15471880, 16412098]
TLN1: Ser425 [HPRD, PhosphoSite, REACH, RLIMS-P, SIGNOR, Sparser, phosphoELM; PMID 19363486, 24793790, 29511352, 33396266, 33410333]
TP53: Ser15 [HPRD, PhosphoSite, REACH, RLIMS-P, SIGNOR, Sparser, dbPTM, phosphoELM; PMID 17591690, 21600237, 30254375, 31506563, 33396266, 34925334, 10570149, 11554766, 15701641, 15866171, 17108107, 17967874, 21317932]; Ser20 [HPRD, PhosphoSite, SIGNOR, Sparser, phosphoELM; PMID 17591690, 26146988, 32655987]; Ser33 [HPRD, KEA, PhosphoSite, REACH, SIGNOR, Sparser, dbPTM, phosphoELM; PMID 11483158, 12064478, 11709713, 16552184, 9372954, 17591690, 21600237, 30254375, 31506563, 33396266, 34925334]; Ser46 [HPRD, PhosphoSite, REACH, RLIMS-P, SIGNOR, Sparser, dbPTM, phosphoELM; PMID 17117479, 17591690, 21600237, 26146988, 30254375, 31506563, 32655987, 33396266, 11740489, 11780126, 16377624]; Ser315 [HPRD, KEA, PhosphoSite, SIGNOR, phosphoELM; PMID 10884347, 12064478, 17287340, 19413330, 19664995, 14702041, 16552184, 92065884]
TPPP: Thr14 [HPRD, PhosphoSite, SIGNOR, dbPTM, phosphoELM; PMID 17693641, 15822905, 18669648]; Ser18 [HPRD, PhosphoSite, SIGNOR, dbPTM, phosphoELM; PMID 17693641, 15822905, 18669648]; Ser160 [HPRD, PhosphoSite, SIGNOR, dbPTM, phosphoELM; PMID 17693641, 18669648, 19413330]
TPX2: Ser486 [PhosphoSite, SIGNOR, Sparser; PMID 31272499]
TRIM59: Ser308 [PhosphoSite, REACH, SIGNOR, Sparser; PMID 31488827, 34814918]
TRPC6: Ser14 [PhosphoSite]
USF2: Ser155 [PhosphoSite, REACH; PMID 31013770]; Ser222 [PhosphoSite, REACH; PMID 31013770]
VIM: Ser56 [HPRD, PhosphoSite, REACH, RLIMS-P, SIGNOR, Sparser, dbPTM, phosphoELM; PMID 21465480, 24282534, 25478227, 33396266, 16565220, 16964243, 17081983, 17287340, 17924679, 18669648, 18691976, 19007248, 19369195, 19413330, 19690332]
VRK3: Ser108 [PhosphoSite, REACH, RLIMS-P, SIGNOR, Sparser; PMID 27346674]
WASF1: Ser310 [HPRD, KEA, PhosphoSite, REACH, Sparser; PMID 16862120, 20403076, 21944720, 23354023, 25614218, 26634693]; Ser397 [HPRD, KEA, REACH, RLIMS-P, Sparser; PMID 16862120, 20403076, 23354023, 25614218, 26634693]; Ser441 [HPRD, KEA, REACH, Sparser; PMID 16862120, 20403076, 21944720, 23354023, 25614218, 26634693]
XDH: Thr222 [PhosphoSite]